MNXR147905: cone opsin kinase

Reaction: ATP (MNXM3) + a rhodopsin (MNXM734353) = ADP (MNXM40333) + Phosphorhodopsin (MNXM9027)
Not balanced or not checked.
Compounds:
- ATP (MNXM3; chebi:30616), C10H12N5O13P3, charge -4, SMILES NC1=NC=NC2=C1N=CN2[C@@H]1O[C@H](COP(=O)([O-])OP(=O)([O-])OP(=O)([O-])[O-])[C@@H](O)[C@H]1O
- a rhodopsin (MNXM734353; metacycM:Rhodopsins), C26H38N2O2*2, charge 0, SMILES [*]N[C@@H](CCCC/N=C/C=C(C)/C=C\C=C(C)\C=C\C1=C(C)CCCC1(C)C)C(=O)O[*]
- ADP (MNXM40333; chebi:456216), C10H12N5O10P2, charge -3, SMILES NC1=NC=NC2=C1N=CN2[C@@H]1O[C@H](COP(=O)([O-])OP(=O)([O-])[O-])[C@@H](O)[C@H]1O
- Phosphorhodopsin (MNXM9027; keggC:C02456)
EC numbers: 2.7.11.14 (rhodopsin kinase)

The same reaction in each source database:
- MetaCyc 2.7.11.14-RXN: a rhodopsin + ATP = a phosphorhodopsin + ADP
- ModelSEED rxn17683 (cone opsin kinase; 2.7.11.14-RXN.c; ATP:rhodopsin phosphotransferase; G-protein-coupled receptor kinase 1; GPCR kinase 1; GRK1; GRK7; RK; STK14; opsin kinase; opsin kinase (phosphorylating); rhodopsin kinase; rhodopsin kinase (phosphorylating)): ATP + Rhodopsins = ADP + PHOSPHORHODOPSIN
